Compound: Grandidentatin
KEGG compound C10463

Properties:
- Formula: C21H28O9
- Exact mass: 424.1733
- Mol weight: 424.44

Cross-references:
- CAS: 15732-48-6
- PubChem: 12646
- ChEBI: 5534
- KNApSAcK: C00002749
- J-GLOBAL: J17.295B
